Interacting post-muscarinic receptor signaling pathways potentiate matrix metalloproteinase-1 expression and invasion of human colon cancer cells
Interacting post-muscarinic receptor signaling pathways potentiate matrix metalloproteinase-1 expression and invasion of human colon cancer cells. Anan H. Said, et al. Biochem J. ;474(5):647-665. PMC5650067, F9

The interaction of a muscarinic receptor agonist (acetylcholine; ACh) with M3 muscarinic receptors triggers downstream PKC-α activation which, in turn, activates Src and p38-α. Src interaction with EGFR stimulates signaling through the MEK/ERK1/2 pathway. Activated p38-α and ERK1/2 coordinately induce MMP1 gene transcription and enhance MMP1 protein expression. Besides degrading interstitial collagen and facilitating cell invasion, the resulting augmented release of MMP1 into the colon cancer cell microenvironment may catalyze release of EGFR ligands and further enhance ERFR activation. These interactions between post-M3R signaling pathways potentiate MMP1 expression and release, and culminate in augmented cancer cell invasion, thereby providing potential rescue mechanisms in the event that only one post-M3R signal transduction pathway is blocked.

Candidate Homo sapiens genes, from OCR of the figure and alias matching: MMP1, EGFR, SRC
